LARP1B: innate immunity interactions
Curated in InnateDB. Organism: Homo sapiens.

- APP physically associates with LARP1B (physical association). protein array, PMID 21832049